Pathway figure: Distribution of partial targets of HQ-BS on the IBD pathway
Paper: Herbal pair Huangqin-Baishao: mechanisms underlying inflammatory bowel disease by combined system pharmacology and cell experiment approach. Xiaoqi Huang, et al. BMC Complement Med Ther. 2020;20:292. PMC7523401, F7
Text mining of the figure suggests these Homo sapiens genes: IL2, IL21, APC, IL23R, IL10
Text mining of the figure suggests these Mus musculus genes: Il2, Ie, tm, Il21, Apc, Ad, Tal, ci, Il10

Caption: Distribution of partial targets of HQ-BS on the IBD pathway. Target-Pathway (P-T) Network
